An enzyme

Reaction
* D-ribitol 5-phosphate + NADP+ = D-ribulose 5-phosphate + NADPH + H+

Reactions in KEGG
* D-Ribitol 5-phosphate + NADP+ <=> D-Ribulose 5-phosphate + NADPH + H+ (R01525)

Substrates
* D-ribitol 5-phosphate; NADP+

Products
* D-ribulose 5-phosphate; NADPH; H+

Pathways
* Pentose and glucuronate interconversions (map00040)
* Metabolic pathways (map01100)

This enzyme is ribitol-5-phosphate 2-dehydrogenase (NADP+).
EC 1.1.1.405
Class: Oxidoreductases > Acting on the CH-OH group of donors > With NAD+ or NADP+ as acceptor
Systematic name: D-ribitol-5-phosphate:NADP+ 2-oxidoreductase
Also called: acs1 (gene name); bcs1 (gene name); tarJ (gene name); ribulose-5-phosphate reductase; ribulose-5-P reductase; D-ribulose 5-phosphate reductase

Comment
* Requires Zn2+. The enzyme, characterized in bacteria, is specific for NADP. It is part of the synthesis pathway of CDP-ribitol. In Haemophilus influenzae it is part of a multifunctional enzyme also catalysing EC 2.7.7.40, D-ribitol-5-phosphate cytidylyltransferase. cf. EC 1.1.1.137, ribitol-5-phosphate 2-dehydrogenase.

Orthologs
* ribitol-5-phosphate 2-dehydrogenase (NADP+) (tarJ, K05352)
* ribitol-5-phosphate 2-dehydrogenase (NADP+) / D-ribitol-5-phosphate cytidylyltransferase (bcs1, K21681)

History
* EC 1.1.1.405 created 2017

References
* Zolli M et al. Reduction precedes cytidylyl transfer without substrate channeling in distinct active sites of the bifunctional CDP-ribitol synthase from Haemophilus influenzae. Biochemistry 40:5041-8 (2001) PMID:11305920
* Pereira MP and Brown ED. Bifunctional catalysis by CDP-ribitol synthase: convergent recruitment of reductase and cytidylyltransferase activities in Haemophilus influenzae and Staphylococcus aureus. Biochemistry 43:11802-12 (2004) PMID:15362865
* Pereira MP et al. Duplication of teichoic acid biosynthetic genes in Staphylococcus aureus leads to functionally redundant poly(ribitol phosphate) polymerases. J Bacteriol 190:5642-9 (2008) PMID:18556787
* Baur S et al. Synthesis of CDP-activated ribitol for teichoic acid precursors in Streptococcus pneumoniae. J Bacteriol 191:1200-10 (2009) PMID:19074383
